Curated chemical-gene interactions, Comparative Toxicogenomics Database
Organism: Azumapecten farreri

Effects on cell and tissue processes:
- [sodium arsenate affects steroid metabolic process] which results in decreased abundance of the compound, in Gills (PMID 36459772)

Compound: sominone (MeSH C543746)
